Pathway: phosphatidylinositol signaling pathway
Organism: Arabidopsis thaliana (Mouse-ear cress)

Class: Signal transduction

Member: 3'(2'),5'-bisphosphate nucleotidase 1, gene SAL1 (At5g63980), UniProt Q42546, EC 3.1.3.7, 3.1.3.57
  3'-phosphoadenylyl sulfate + H2O => adenosine 5'-phosphosulfate + phosphate [RHEA:77639] PMID:8721754
  adenosine 3',5'-bisphosphate + H2O => AMP + phosphate [RHEA:10040] PMID:8721754
  adenosine 2',5'-bisphosphate + H2O => AMP + phosphate [RHEA:77643] PMID:8721754
  1D-myo-inositol 1,4-bisphosphate + H2O => 1D-myo-inositol 4-phosphate + phosphate [RHEA:15553] PMID:8721754
  1D-myo-inositol 1,3,4-trisphosphate + H2O => 1D-myo-inositol 3,4-bisphosphate + phosphate [RHEA:70319] PMID:8721754
  Cofactors: Mg(2+)
  Regulation: Inhibited non-competitively by Li(+) (IC(50)=0.20 mM) and Na(+) (IC(50)=200 mM).
Member: 3',5'-bisphosphate nucleotidase 2, gene SAL2 (At5g64000), UniProt O49623, EC 3.1.3.7, 3.1.3.57
  adenosine 3',5'-bisphosphate + H2O => AMP + phosphate [RHEA:10040] PMID:10205895
  3'-phosphoadenylyl sulfate + H2O => adenosine 5'-phosphosulfate + phosphate [RHEA:77639] PMID:10205895
  1D-myo-inositol 1,4-bisphosphate + H2O => 1D-myo-inositol 4-phosphate + phosphate [RHEA:15553] PMID:10205895
  Cofactors: Mg(2+)
  Regulation: Inhibited by Li(+) (IC(50)=10 mM), Na(+) (IC(50)=200 mM) and Ca(2+) (IC(50)=0.03 mM).
  Evidence for the pathway: curator inference
Member: Probable 3'(2'),5'-bisphosphate nucleotidase 3, gene SAL3 (At5g63990), UniProt Q8GY63, EC 3.1.3.7, 3.1.3.57
  3'-phosphoadenylyl sulfate + H2O => adenosine 5'-phosphosulfate + phosphate [RHEA:77639]
  adenosine 3',5'-bisphosphate + H2O => AMP + phosphate [RHEA:10040]
  adenosine 2',5'-bisphosphate + H2O => AMP + phosphate [RHEA:77643]
  1D-myo-inositol 1,4-bisphosphate + H2O => 1D-myo-inositol 4-phosphate + phosphate [RHEA:15553]
  1D-myo-inositol 1,3,4-trisphosphate + H2O => 1D-myo-inositol 3,4-bisphosphate + phosphate [RHEA:70319]
  Cofactors: Mg(2+)
  Function: Phosphatase that converts adenosine 3'-phosphate 5'-phosphosulfate (PAPS) to adenosine 5'-phosphosulfate (APS) and 3'(2')-phosphoadenosine 5'-phosphate (PAP) to AMP. Is also able to hydrolyze inositol 1,4-bisphosphate and inositol 1,3,4-trisphosphate.
Member: Probable 3'(2'),5'-bisphosphate nucleotidase 4, gene SAL4 (At5g09290), UniProt Q84VY5, EC 3.1.3.7, 3.1.3.57
  3'-phosphoadenylyl sulfate + H2O => adenosine 5'-phosphosulfate + phosphate [RHEA:77639]
  adenosine 3',5'-bisphosphate + H2O => AMP + phosphate [RHEA:10040]
  adenosine 2',5'-bisphosphate + H2O => AMP + phosphate [RHEA:77643]
  1D-myo-inositol 1,4-bisphosphate + H2O => 1D-myo-inositol 4-phosphate + phosphate [RHEA:15553]
  1D-myo-inositol 1,3,4-trisphosphate + H2O => 1D-myo-inositol 3,4-bisphosphate + phosphate [RHEA:70319]
  Cofactors: Mg(2+)
  Function: Phosphatase that converts adenosine 3'-phosphate 5'-phosphosulfate (PAPS) to adenosine 5'-phosphosulfate (APS) and 3'(2')-phosphoadenosine 5'-phosphate (PAP) to AMP. Is also able to hydrolyze inositol 1,4-bisphosphate and inositol 1,3,4-trisphosphate.
